Pathway figure: Benefits of Black Chokeberry (Aronia melanocarpa) Fruits and Their Constituents in Improving Human Health
Paper: Potential Benefits of Black Chokeberry (Aronia melanocarpa) Fruits and Their Constituents in Improving Human Health. Yulin Ren, et al. Molecules. 2022 Nov;27(22):7823. PMC9696386, F4
Candidate Homo sapiens genes, from OCR of the figure and alias matching: SLC2A4, IARS1, IRS1, IRS2, IRS4, PIK3CA, PIK3CB, PIK3CD, PIK3CG, PIK3R3, PIK3R4, PIK3R5, PIK3R6, PIK3R1, PIK3R2, AKT1, AKT2, AKT3

Caption: (A) The signaling pathway proposed for mediation of antidiabetic activity of α-PGG, in which α-PGG activates the insulin receptor (IR) in terms of its glucose transport stimulatory activity. It induces phosphorylation of the IR and Akt and activates PI3K followed by stimulating membrane translocation of GLUT 4 to keep glucose transport into cells. (B) Aronia berries and their potential beneficial activities in the promotion of human health.
